MNXR101820: Beta-N-acetylhexosaminidase, lysosomal

Reaction: N-acetyl-D-glucosamine (MNXM1105935) + Keratan sulfate I, degradation product 38 (MNXM8803) = Keratan sulfate I, degradation product 37 (MNXM11992) + H2O (WATER)
Not balanced or not checked.

The same reaction in each source database:
- BiGG NACHEX20ly (Beta-N-acetylhexosaminidase, lysosomal): N-Acetyl-D-glucosamine + Keratan sulfate I, degradation product 38 = H2O H2O + Keratan sulfate I, degradation product 37
